Omeprazole
Pan troglodytes, Comparative Toxicogenomics Database, MeSH D009853

Interactions in context:
- Omeprazole inhibits the reaction [CYP3A4 protein results in increased oxidation of 7-benzyloxy-4-trifluoromethylcoumarin] (PMID 19299527)
